Reaction catalysed:
- (1R,6R)-6-hydroxy-2-succinyl-cyclohexa-2,4-diene-1-carboxylate = 2-succinylbenzoate + H2O
Rhea reactions: (1R,6R)-6-hydroxy-2-succinyl-cyclohexa-2,4-diene-1-carboxylate = 2-succinylbenzoate + H2O (RHEA:10196)
Cofactors recorded on its proteins: a divalent metal cation (92), Mg(2+) (2), Mn(2+) (1), thiamine diphosphate (1)
Pathways recorded on its proteins:
- Quinol/quinone metabolism; 1,4-dihydroxy-2-naphthoate biosynthesis; 1,4-dihydroxy-2-naphthoate from chorismate (90)
- Quinol/quinone metabolism; menaquinone biosynthesis (86)
- Cofactor biosynthesis; phylloquinone biosynthesis (4)

Swiss-Prot proteins (94 in 94 organisms):
- Aliivibrio fischeri (strain ATCC 700601 / ES114) (Vibrio fischeri): menC (Q5E484)
- Aliivibrio fischeri (strain MJ11) (Vibrio fischeri): menC (B5FFK8)
- Aliivibrio salmonicida (strain LFI1238) (Vibrio salmonicida (strain LFI1238)): menC (B6EJ59)
- Amycolatopsis sp: Aaar (Q44244)
- Arabidopsis thaliana (Mouse-ear cress): PHYLLO (Q15KI9)
- Bacillus subtilis (strain 168): menC (O34514)
- Bdellovibrio bacteriovorus (strain ATCC 15356 / DSM 50701 / NCIMB 9529 / HD100): menC (Q6MQC7)
- Citrobacter koseri (strain ATCC BAA-895 / CDC 4225-83 / SGSC4696): menC (A8ADX2)
- Deinococcus radiodurans (strain ATCC 13939 / DSM 20539 / JCM 16871 / CCUG 27074 / LMG 4051 / NBRC 15346 / NCIMB 9279 / VKM B-1422 / R1): DR_0044 (Q9RYA6)
- Desulfotalea psychrophila (strain LSv54 / DSM 12343): menC (Q6ARP5)
- Edwardsiella ictaluri (strain 93-146): menC (C5B7H9)
- Enterobacter sp. (strain 638): menC (A4WCP6)
- Enterococcus faecalis (strain ATCC 700802 / V583): menC (Q838J7)
- Escherichia coli (strain 55989 / EAEC): menC (B7LAS7)
- Escherichia coli (strain ATCC 8739 / DSM 1576 / NBRC 3972 / NCIMB 8545 / WDCM 00012 / Crooks): menC (B1IXS5)
- Escherichia coli (strain K12 / DH10B): menC (B1X8X5)
- Escherichia coli (strain K12 / MC4100 / BW2952): menC (C4ZUA4)
- Escherichia coli (strain K12): menC (P29208)
- Escherichia coli (strain SE11): menC (B6I7K5)
- Escherichia coli (strain SMS-3-5 / SECEC): menC (B1LLL6)
- Escherichia coli (strain UTI89 / UPEC): menC (Q1R9F3)
- Escherichia coli O127:H6 (strain E2348/69 / EPEC): menC (B7UFS4)
- Escherichia coli O139:H28 (strain E24377A / ETEC): menC (A7ZP80)
- Escherichia coli O157:H7: menC (P58484)
- Escherichia coli O157:H7 (strain EC4115 / EHEC): menC (B5YXQ5)
- Escherichia coli O17:K52:H18 (strain UMN026 / ExPEC): menC (B7N5M7)
- Escherichia coli O1:K1 / APEC: menC (A1ADB3)
- Escherichia coli O45:K1 (strain S88 / ExPEC): menC (B7MG29)
- Escherichia coli O6:H1 (strain CFT073 / ATCC 700928 / UPEC): menC (Q8FFL4)
- Escherichia coli O6:K15:H31 (strain 536 / UPEC): menC (Q0TFI0)
- Escherichia coli O7:K1 (strain IAI39 / ExPEC): menC (B7NNU1)
- Escherichia coli O8 (strain IAI1): menC (B7M5U4)
- Escherichia coli O81 (strain ED1a): menC (B7MXE4)
- Escherichia coli O9:H4 (strain HS): menC (A8A2C9)
- Escherichia fergusonii (strain ATCC 35469 / DSM 13698 / CCUG 18766 / IAM 14443 / JCM 21226 / LMG 7866 / NBRC 102419 / NCTC 12128 / CDC 0568-73): menC (B7LM69)
- Geobacillus kaustophilus: menC (B1A612)
- Geobacillus kaustophilus (strain HTA426): menC (Q5L1G9)
- Geobacillus stearothermophilus (Bacillus stearothermophilus): menC (A0A0P0ZBS7)
- Haemophilus influenzae (strain ATCC 51907 / DSM 11121 / KW20 / Rd): menC (P44961)
- Klebsiella pneumoniae subsp. pneumoniae (strain ATCC 700721 / MGH 78578): menC (A6TBV5)
- Klebsiella variicola (strain 342) (Klebsiella pneumoniae): menC (B5XNX3)
- Listeria innocua serovar 6a (strain ATCC BAA-680 / CLIP 11262): menC (Q927X3)
- Mycobacterium bovis (strain ATCC BAA-935 / AF2122/97): menC (P65426)
- Mycobacterium bovis (strain BCG / Pasteur 1173P2): menC (A1KG30)
- Mycobacterium bovis (strain BCG / Tokyo 172 / ATCC 35737 / TMC 1019): menC (C1AKN3)
- Mycobacterium leprae (strain TN): menC (Q9CBB2)
- Mycobacterium marinum (strain ATCC BAA-535 / M): menC (B2HRP4)
- Mycobacterium tuberculosis (strain ATCC 25177 / H37Ra): menC (A5TZT3)
- Mycobacterium tuberculosis (strain ATCC 25618 / H37Rv): menC (P9WJP3)
- Mycobacterium tuberculosis (strain CDC 1551 / Oshkosh): menC (P9WJP2)
- Mycobacterium ulcerans (strain Agy99): menC (A0PLU7)
- Mycolicibacterium smegmatis (strain ATCC 700084 / mc(2)155) (Mycobacterium smegmatis): menC (A0QRG0)
- Pasteurella multocida (strain Pm70): menC (Q9CLV7)
- Pectobacterium atrosepticum (strain SCRI 1043 / ATCC BAA-672) (Erwinia carotovora subsp. atroseptica): menC (Q6D7W1)
- Pectobacterium carotovorum subsp. carotovorum (strain PC1): menC (C6DBP5)
- Photorhabdus laumondii subsp. laumondii (strain DSM 15139 / CIP 105565 / TT01) (Photorhabdus luminescens subsp. laumondii): menC (Q7N2K6)
- Proteus mirabilis (strain HI4320): menC (B4EZ39)
- Salmonella agona (strain SL483): menC (B5EZI5)
- Salmonella arizonae (strain ATCC BAA-731 / CDC346-86 / RSK2980): menC (A9MJB9)
- Salmonella choleraesuis (strain SC-B67): menC (Q57M50)
- Salmonella dublin (strain CT_02021853): menC (B5FPE5)
- Salmonella enteritidis PT4 (strain P125109): menC (B5R2Y7)
- Salmonella gallinarum (strain 287/91 / NCTC 13346): menC (B5RCD1)
- Salmonella heidelberg (strain SL476): menC (B4TBH3)
- Salmonella newport (strain SL254): menC (B4SYX8)
- Salmonella paratyphi A (strain AKU_12601): menC (B5BCN9)
- Salmonella paratyphi A (strain ATCC 9150 / SARB42): menC (Q5PN73)
- Salmonella paratyphi B (strain ATCC BAA-1250 / SPB7): menC (A9N5A5)
- Salmonella paratyphi C (strain RKS4594): menC (C0Q062)
- Salmonella schwarzengrund (strain CVM19633): menC (B4TPI9)
- Salmonella typhi: menC (P58485)
- Salmonella typhimurium (strain LT2 / SGSC1412 / ATCC 700720): menC (P58486)
- Shigella boydii serotype 18 (strain CDC 3083-94 / BS512): menC (B2TW47)
- Shigella boydii serotype 4 (strain Sb227): menC (Q31YJ6)
- Shigella dysenteriae serotype 1 (strain Sd197): menC (Q32DS7)
- Shigella flexneri: menC (Q83QT6)
- Shigella sonnei (strain Ss046): menC (Q3YZU5)
- Staphylococcus aureus (strain COL): menC (A0A0H2WWB5)
- Synechocystis sp. (strain ATCC 27184 / PCC 6803 / Kazusa): menC (Q55117)
- Thermobifida fusca (strain YX): menC (Q47Q21)
- Thermosynechococcus vestitus (strain NIES-2133 / IAM M-273 / BP-1): menC (Q8DJP8)
- Thermus thermophilus (strain ATCC 27634 / DSM 579 / HB8): TTHA0874 (Q5SJX8)
- Vibrio cholerae serotype O1 (strain ATCC 39315 / El Tor Inaba N16961): menC (Q9KQM6)
- Vibrio cholerae serotype O1 (strain M66-2): menC (C3LNS3)
- Yersinia enterocolitica serotype O:8 / biotype 1B (strain NCTC 13174 / 8081): menC (A1JKU9)
- Yersinia pestis: menC (P58487)
- Yersinia pestis (strain Pestoides F): menC (A4TM05)
- Yersinia pestis bv. Antiqua (strain Angola): menC (A9R6I7)
- Yersinia pestis bv. Antiqua (strain Antiqua): menC (Q1C6E0)
- Yersinia pestis bv. Antiqua (strain Nepal516): menC (Q1CHT2)
- Yersinia pseudotuberculosis serotype I (strain IP32953): menC (Q669D0)
- Yersinia pseudotuberculosis serotype IB (strain PB1/+): menC (B2K7Z0)
- Yersinia pseudotuberculosis serotype O:1b (strain IP 31758): menC (A7FGT5)
- Yersinia pseudotuberculosis serotype O:3 (strain YPIII): menC (B1JH91)

This is EC 4.2.1.113, o-succinylbenzoate synthase.
Other names: 2-succinylbenzoate synthase; OSBS; OSB synthase; o-succinylbenzoic acid synthase
Class: Lyases (EC 4.-.-.-) > Carbon-oxygen lyases (EC 4.2.-.-) > Hydro-lyases (EC 4.2.1.-)
Comments:
- Forms part of the vitamin-K biosynthesis pathway.
